Scheme for how NAADP-regulated TPC2 and KATP channels synergize to trigger glucose-evoked insulin secretion
An emerging role for NAADP-mediated Ca2+ signaling in the pancreatic β-cell. Abdelilah Arredouani, et al. Islets. 2010 Sep-Oct;2(5):323-330. PMC3230560, F4

Scheme for how NAADP-regulated TPC2 and KATP channels synergize to trigger glucose-evoked insulin secretion. NAADP-induced Ca2+ release from acidic stores (AS) synergizes with the KATP-dependent pathway to depolarize the plasma membrane and activate VDCCs. The ATP-mediated closure of KATP channels increases membrane resistance, which together with Ca2+-dependent depolarizing (non-selective cation) currents (possibly mediated by Ca2+-activated TRPM4 or TRPM5 channels), activated by NAADP-induced Ca2+-release via TPC2 expressed on acidic stores, may depolarize the plasma membrane to threshold for VDCC activation. Ca2+ influx via VDCCs then triggers exocytosis of insulin granules. AS: acidic stores; NSCC: non-selective cation channel; Rm: membrane resistance; VDCC: voltage-dependent Ca2+ channels; Glc: glucose.
